NrdR - Streptococcaceae
Streptococcaceae, RegPrecise 3

Biological process: Deoxyribonucleotide biosynthesis
Effector: Deoxyribonucleotides
Regulator family: NrdR
Regulator type: Transcription factor
Regulation mode: repressor
Genomes: Streptococcus pyogenes M1 GAS (10 genes); Streptococcus pneumoniae TIGR4 (7 genes); Streptococcus agalactiae 2603V/R (11 genes); Streptococcus mutans UA159 (6 genes); Streptococcus uberis 0140J (7 genes); Lactococcus lactis subsp. cremoris SK11 (6 genes); Lactococcus lactis subsp. lactis Il1403 (6 genes); Streptococcus thermophilus CNRZ1066 (7 genes); Streptococcus mitis B6 (7 genes); Streptococcus sanguinis SK36 (9 genes); Streptococcus suis 05ZYH33 (9 genes); Streptococcus gordonii str. Challis substr. CH1 (8 genes); Streptococcus dysgalactiae subsp. equisimilis GGS_124 (11 genes); Streptococcus equi subsp. zooepidemicus MGCS10565 (9 genes); Streptococcus gallolyticus UCN34 (6 genes)
Most common sites: ACACAATATATTGATT, ACACAAGATATTGATT, AATCAATATCTTGTGT, AATCAATATATTGTGT, TATCAATATATTGTGT, ACACAGGATATAGTTT

Regulated gene orthologs, most conserved first:
- nrdD (Ribonucleotide reductase of class III (anaerobic), large subunit (EC 1.17.4.2)): 15 of 15 genomes (SPy2110, SP_0202, SAG2086, SMU.2074, SUB1772, LACR_0277, L70400, str1963, smi_1912, SSA_2230, SSU05_2118, SGO_2033, SDEG_2078, Sez_1861, GALLO_2185)
- nrdG (Ribonucleotide reductase of class III (anaerobic), activating protein (EC 1.97.1.4)): 15 of 15 genomes (SPy2105, SP_0205, SAG2082, SMU.2071, SUB1768, LACR_0278, L72609, str1966, smi_1909, SSA_2226, SSU05_2114, SGO_2029, SDEG_2074, Sez_1857, GALLO_2182)
- ndrH (Glutaredoxin-like protein NrdH): 15 of 15 genomes (SPy1374, SP_1178, SAG0820, SMU.669c, SUB1224, LACR_1063, L5126, str1269, smi_1044, SSA_0771, SSU05_1206, SGO_1557, SDEG_1422, Sez_0763, GALLO_0706)
- nrdE (Ribonucleotide reductase of class Ib (aerobic), alpha subunit (EC 1.17.4.1)): 14 of 15 genomes (SPy1375, SP_1179, SAG0819, SMU.668c, SUB1225, LACR_1061, L0294, str1270, smi_1043, SSA_0770, SSU05_1207, SGO_1558, SDEG_1423, GALLO_0705)
- SAG2083 (Predicted acetyltransferase (EC 2.3.1.-)): 13 of 15 genomes (SPy2106, SP_0204, SAG2083, SMU.2072c, SUB1769, str1965, smi_1910, SSA_2228, SSU05_2115, SGO_2031, SDEG_2075, Sez_1858, GALLO_2183)
- SDEG_2077 (Conserved hypothetical protein): 12 of 15 genomes (SP_0203, SAG2085, SMU.2073c, SUB1771, str1964, smi_1911, SSA_2229, SSU05_2117, SGO_2032, SDEG_2077, Sez_1860, GALLO_2184)
- nrdF (Ribonucleotide reductase of class Ib (aerobic), beta subunit (EC 1.17.4.1)): 11 of 15 genomes (SPy1378, SP_1180, SAG0818, LACR_1060, L0295, str1271, smi_1042, SSA_0768, SSU05_1209, SGO_1559, SDEG_1424)
- ysjB (Predicted oxidoreductase): 5 of 15 genomes (SPy2107, SAG2084, SUB1770, SDEG_2076, Sez_1859)
- nrdF1 (Ribonucleotide reductase of class Ib (aerobic), beta subunit (EC 1.17.4.1)): 4 of 15 genomes (SPy0425, SAG0418, SDEG_0474, Sez_0524)
- nrdI1 (Ribonucleotide reduction protein NrdI): 4 of 15 genomes (SPy0426, SAG0419, SDEG_0475, Sez_0525)
- nrdE1 (Ribonucleotide reductase of class Ib (aerobic), alpha subunit (EC 1.17.4.1)): 4 of 15 genomes (SPy0427, SAG0420, SDEG_0476, Sez_0526)
- ndrI (Ribonucleotide reduction protein NrdI): 2 of 15 genomes (LACR_1062, L4702)
- SSA_0769 (Hypothetical protein): 1 of 15 genomes (SSA_0769)
- SSU05_2116 (Predicted esterase): 1 of 15 genomes (SSU05_2116)
- SSU05_1208 (Hypothetical protein): 1 of 15 genomes (SSU05_1208)
